Left side:
- a 5'-end CoA-ribonucleoside in mRNA: GENERIC:17276; reactive part a 5'-CoA-ribonucleoside residue (CHEBI:172371)
- H2O [water]: CHEBI:15377; formula H2O, charge 0; SMILES O
Right side:
- a 5'-end phospho-adenosine-phospho-ribonucleoside in mRNA: GENERIC:15719; reactive part 5'-end phospho-adenosine-phospho-ribonucleoside residue (CHEBI:144051)
- (R)-4'-phosphopantetheine [D-pantetheine 4'-phosphate(2−)]: CHEBI:61723; formula C11H21N2O7PS, charge -2; SMILES CC(C)(COP(=O)([O-])[O-])[C@@H](O)C(=O)NCCC(=O)NCCS
- 2 x H(+) [hydron]: CHEBI:15378; formula H, charge 1; SMILES [H+]
Reaction SMILES (left to right): *O[C@H]1[C@@H](O)[C@H](*)O[C@@H]1COP(=O)([O-])O[C@H]1[C@@H](O)[C@H](N2C=NC3=C2N=CN=C3N)O[C@@H]1COP(=O)([O-])OP(=O)([O-])OCC(C)(C)[C@@H](O)C(=O)NCCC(=O)NCCS.[H]O[H]>>*O[C@H]1[C@@H](O)[C@H](*)O[C@@H]1COP(=O)([O-])O[C@H]1[C@@H](O)[C@H](N2C=NC3=C2N=CN=C3N)O[C@@H]1COP(=O)([O-])[O-].CC(C)(COP(=O)([O-])[O-])[C@@H](O)C(=O)NCCC(=O)NCCS.[H+].[H+]
Status: approved, chemically balanced.

Enzymes curated in Swiss-Prot (23 proteins, 10 organisms):
- Bos taurus (Bovine): NUDT16, U8 snoRNA-decapping enzyme (A1A4Q9; physiological direction left-to-right; by similarity); NUDT2, Bis(5'-nucleosyl)-tetraphosphatase [asymmetrical] (Q29RJ1; physiological direction left-to-right; by similarity)
- Gallus gallus (Chicken): NUDT19, Acyl-coenzyme A diphosphatase NUDT19 (Q5ZL13; physiological direction left-to-right; by similarity)
- Homo sapiens (Human): NUDT19, Acyl-coenzyme A diphosphatase NUDT19 (A8MXV4; physiological direction left-to-right; by similarity); NUDT7, Peroxisomal coenzyme A diphosphatase NUDT7 (P0C024; physiological direction left-to-right; by similarity); NUDT2, Bis(5'-nucleosyl)-tetraphosphatase [asymmetrical] (P50583; physiological direction left-to-right; by similarity); NUDT8, Mitochondrial coenzyme A diphosphatase NUDT8 (Q8WV74; physiological direction left-to-right; by similarity); NUDT16, U8 snoRNA-decapping enzyme (Q96DE0; physiological direction left-to-right; by similarity); NUDT15, Nucleotide triphosphate diphosphatase NUDT15 (Q9NV35; physiological direction left-to-right; by similarity)
- Mus caroli (Ryukyu mouse) (Ricefield mouse): Nudt19, Acyl-coenzyme A diphosphatase NUDT19 (Q7M0H3; physiological direction left-to-right; by similarity)
- Mus musculus (Mouse): Nudt19, Acyl-coenzyme A diphosphatase NUDT19 (P11930; physiological direction left-to-right; curator inference; PMID:32432673); Nudt2, Bis(5'-nucleosyl)-tetraphosphatase [asymmetrical] (P56380; physiological direction left-to-right; curator inference; PMID:32432673); Nudt16, U8 snoRNA-decapping enzyme (Q6P3D0; physiological direction left-to-right; curator inference; PMID:32432673); Nudt15, Nucleotide triphosphate diphosphatase NUDT15 (Q8BG93; physiological direction left-to-right; curator inference; PMID:32432673); Nudt7, Peroxisomal coenzyme A diphosphatase NUDT7 (Q99P30; physiological direction left-to-right; curator inference; PMID:32432673); Nudt8, Mitochondrial coenzyme A diphosphatase NUDT8 (Q9CR24; physiological direction left-to-right; curator inference; PMID:32432673)
- Mus saxicola (Elliot's brown spiny mouse) (Rock-loving mouse): Nudt19, Acyl-coenzyme A diphosphatase NUDT19 (Q7M0H4; physiological direction left-to-right; by similarity)
- Ovis aries (Sheep): NUDT16, U8 snoRNA-decapping enzyme (Q2V8X7; physiological direction left-to-right; by similarity)
- Rattus norvegicus (Rat): Nudt19, Acyl-coenzyme A diphosphatase NUDT19 (Q6AYD9; physiological direction left-to-right; by similarity); Nudt2, Bis(5'-nucleosyl)-tetraphosphatase [asymmetrical] (Q6PEC0; physiological direction left-to-right; by similarity)
- Sus scrofa (Pig): NUDT2, Bis(5'-nucleosyl)-tetraphosphatase [asymmetrical] (P50584; physiological direction left-to-right; by similarity)
- Xenopus laevis (African clawed frog): nudt19, Acyl-coenzyme A diphosphatase NUDT19 (Q5PQ50; physiological direction left-to-right; by similarity); nudt16, U8 snoRNA-decapping enzyme (Q6TEC1; physiological direction left-to-right; by similarity)

Literature: PMID:32432673

These participants make up RHEA:67592: a 5'-end CoA-ribonucleoside in mRNA + H2O = a 5'-end phospho-adenosine-phospho-ribonucleoside in mRNA + (R)-4'-phosphopantetheine + 2 H(+)
